Inorganic pyrophosphatase (gene PPA1, UniProt P37980, BMDBP00490)

Organism: Bos taurus
Type: enzyme
EC: 3.6.1.1
General function: Energy production and conversion

Associated metabolites:
Pyrophosphate; Magnesium